Decreased testosterone synthesis leading to hypospadias in male (mammalian) offspring
Adverse outcome pathway 570, AOP-Wiki. Short name: Decreased testosterone synthesis leading to hypospadias

Abstract:
This AOP links in utero decreased intratesticular testosterone levels with hypospadias in male offspring. Hypospadias is a common reproductive disorder with a prevalence of up to ~1/125 newborn boys, though with high inter-country variability (Leunbach et al., 2025; Paulozzi, 1999). Developmental exposure to endocrine disrupting chemicals is suspected to contribute to some cases of hypospadias (Mattiske & Pask, 2021). Hypospadias can be indicative of fetal disruptions to male reproductive development, and is associated with short anogenital distance and cryptorchidism (Skakkebaek et al., 2016). Thus, hypospadias is included as a genital abnormality in OECD test guidelines (TG) for developmental and reproductive toxicity (TG 414, 416, 421/422, and 443; (OECD, 2001, 2016b, 2016a, 2018a, 2018b)), as both a measurement of adverse reproductive effects and a direct clinical adverse outcome.
Testosterone is one of the two main steroid sex hormones essential for male reproductive development. Testosterone is primarily, but not exclusively, produced in the testes and then secreted into the circulation. In peripheral reproductive tissues, testosterone is either converted to dihydrotestosterone (DHT) or directly activates the androgen receptor (AR). DHT is more potent than testosterone in activating the AR, and activation of AR by either androgen initiates differentiation of the male phenotype, including development of the penis (Amato et al., 2022; Davey & Grossmann, 2016). This AOP delineates the evidence that decreasing testicular testosterone production lowers circulating testosterone levels and consequently AR activation, thereby disrupting penis development and causing hypospadias. In this AOP, the first KE is not considered an MIE, as testicular testosterone production can be obstructed by various routes. The AOP does not discriminate whether the reduction in AR activation is due to direct lack of testosterone at the AR or due to decreased conversion of testosterone to DHT, as there is not sufficient information on this. The AOP is supported by in vitro experiments upstream of AR activation and by in vivo and human case studies downstream of AR activation. Downstream of a reduction in AR activation, the molecular mechanisms of hypospadias development are not fully delineated, highlighting a knowledge gap in this AOP. Thus, the AOP has potential for inclusion of additional KEs and elaboration of molecular causality links, once these are established. Given that hypospadias is both a clinical and toxicological endpoint, this AOP is considered highly relevant in a regulatory context.

Events in order:
1. Key event: Decrease, intratesticular testosterone levels [organ level]
2. Key event: Decrease, circulating testosterone levels [tissue level]
3. Key event: Decrease, androgen receptor activation [tissue level]
4. Key event: Altered, Transcription of genes by the androgen receptor [tissue level]
5. Adverse outcome: Hypospadias, increased [organ level]

Causal links:
- Decrease, intratesticular testosterone levels -> Decrease, circulating testosterone levels (adjacent, evidence high)
- Decrease, circulating testosterone levels -> Decrease, androgen receptor activation (adjacent, evidence high)
- Decrease, androgen receptor activation -> Altered, Transcription of genes by the androgen receptor (adjacent, evidence high)
- Decrease, intratesticular testosterone levels -> Hypospadias, increased (non-adjacent, evidence moderate)
- Decrease, circulating testosterone levels -> Hypospadias, increased (non-adjacent, evidence low)
- Decrease, androgen receptor activation -> Hypospadias, increased (non-adjacent, evidence high)

Prototypical stressors: Dibutyl phthalate (CAS 84-74-2); Di(2-ethylhexyl) phthalate (CAS 117-81-7)

Taxa (evidence): human (high), rat (high), mouse (moderate)
Life stages: Foetal (high)
Sex: Male (high)

Background:
This AOP is a part of an AOP network for reduced androgen receptor activation causing hypospadias in male offspring. The other AOPs in this network are AOP-477 (‘Androgen receptor antagonism leading to hypospadias in male (mammalian) offspring’), and AOP-571 (‘5α-reductase inhibition leading to hypospadias in male (mammalian) offspring’). The purpose of the AOP network is to organize the well-established evidence for anti-androgenic mechanisms-of-action leading to hypospadias, thus informing predictive toxicology and identifying knowledge gaps for investigation and method development.
This work received funding from the European Food and Safety Authority (EFSA) under Grant agreement no. GP/EFSA/PREV/2022/01 and from the Danish Environmental Protection Agency under the Danish Center for Endocrine Disrupters (CeHoS).

Development strategy:
The OECD AOP Developer’s Handbook was followed alongside pragmatic approaches (Svingen et al., 2021).
KEs and upstream KER-3448 (‘decrease, intratesticular testosterone levels leads to decrease, circulation testosterone levels’), KER-2131 (‘decrease, circulating testosterone levels leads to decrease, AR activation’), and KER-2124 (‘decrease, AR activation leads to altered, transcription of genes by AR’) were considered canonical knowledge and part of an upstream anti-androgenic network developed using mainly key review articles (Draskau et al., 2024; Svingen et al., 2025). The non-adjacent KER-3488, KER-3350, and KER-2828 linking decreased intratesticular testosterone, circulating testosterone, and AR activation, respectively, with hypospadias were developed using a systematic weight-of-evidence approach, following methodology outlined in (Holmer et al., 2024). Articles were retrieved by literature searches in PubMed and Web of Science and extensive screening using pre-defined inclusion and exclusion criteria. Evaluation of methodological reliability of in vivo animal studies was performed using the Science in Risk Assessment and Policy (SciRAP) online tool. For KER-3488 and KER-3350 regarding testosterone levels, articles were included if there was a decrease in fetal testosterone levels and hypospadias was assessed in male offspring. For KER-2828, there are currently no in vivo methods to measure AR activation in mammals, and instead six chemicals with known anti-androgenic mechanisms-of-action were chosen for the empirical evidence for this KER. To supplement the in vivo toxicity studies, human case studies and epidemiologic studies were included in the KERs. These studies were not systematically evaluated for reliability but served as supporting evidence.
Regarding the inclusion of KEs and KERs, the rationale for the upstream anti-androgenic network is detailed in (Draskau et al., 2024). KE-2298 (‘decrease, intratesticular testosterone levels’) was added to discriminate between the large difference in testosterone levels between testes and circulation (Coviello et al., 2004; McLachlan et al., 2002; Turner et al., 1984). The link between the upstream network, more specifically KE-286 (‘altered, transcription of genes by AR’), and AO-2082 (‘hypospadias’) likely contains a tissue-specific KE that has not been developed, as sufficient evidence is not yet available. Thus, for now, the most evidence for the link of the anti-androgenic network on hypospadias is captured by KER-2828.

Regulatory relevance (Hypospadias, increased):
In the OECD guidelines for developmental and reproductive toxicology, several test endpoints include examination of structural abnormalities with special attention to the organs of the reproductive system. These are: Test No. 414 ‘Prenatal Developmental Toxicity Study’ (OECD, 2018a); Test No. 416 ‘Two-Generation Reproduction Toxicity’ (OECD, 2001) and Tests No. 421/422 ‘Reproduction/Developmental Toxicity Screening Test’ (OECD, 2016a, 2016b). In Test No. 443 ‘Extended One-Generation Reproductive Toxicity Study’ (OECD, 2018b), hypospadias is specifically mentioned as a genital abnormality to note.

Domain of applicability:
Although the upstream part of the AOPN has a broad applicability domain, the overall AOPN is considered only applicable to male mammals during fetal life, restricted by the applicability of KE-2298 (‘decrease, intratesticular testosterone levels’) and KER-3488 (‘decrease, intratesticular testosterone levels leads to hypospadias’), KER-3350 (‘Decrease, circulating testosterone levels leads to hypospadias’), and KER-2828 (‘decrease AR activation leads to hypospadias’). By definition, the testis is the primary sex organ in males, and the term hypospadias is mainly used for describing malformation of the male and not female external genitalia. The genital tubercle is programmed by androgens to differentiate into a penis in fetal life in the masculinization programming window, followed by the morphological differentiation (Welsh et al., 2008). In humans, hypospadias is diagnosed at birth and can also often be observed in rodents at this time point, although the rodent penis does not finish developing until a few weeks after birth (Baskin & Ebbers, 2006; Sinclair et al., 2017). The disruption to androgen programming leading to hypospadias thus happens in the fetal life stage, but the AO is best detected postnatally. Specifically, the masculinization programming window (~ gestational day (GD)16-20 in rat, presumably gestational weeks (GW) 8-14 in humans) is the primary fetal window of applicability, but effects outside of this window in fetal life, after androgen production has started, cannot be excluded. Regarding taxonomic applicability, hypospadias has mainly been identified in rodents (rats and mice) and humans, and the evidence in this AOP is almost exclusively from these species. It is, however, biologically plausible that the AOP is applicable to other mammals as well, given the conserved role of androgens in mammalian reproductive development, and hypospadias has been observed in many domestic animal and wildlife species, albeit not coupled to reduced testosterone levels, though this likely reflects lack of fetal endocrine data from these species.

Essentiality of the key events:
Event | Evidence | Uncertainties and inconsistencies
KE-2298 Decrease, intratesticular testosterone levels (moderate) | Biological plausibility provides strong support for the essentiality of this event as the testes are the main sites of testosterone production in male mammals, and testosterone is a ligand for the AR and one of the primary drivers of penis development. Experimental evidence with phthalates lowering intratesticular testosterone supports the essentiality (see KE-3488) Human case studies indirectly support the essentiality as mutations in steroidogenesis enzymes and gonadal dysgenesis are associated with low circulating testosterone levels and hypospadias (as listed in Table 4, KER-2828) | In the human studies, testosterone levels were only measured postnatally and not in fetal life. In humans, studies have indicated a role of placental-derived androgens for androgen availability, as placental abnormalities have been associated with increased hypospadias risk.
KE-1690 Decrease, circulating testosterone levels (moderate) | Biological plausibility provides strong support for the essentiality of this event. Circulating testosterone is both a direct ligand for the AR in target tissue and serves as the primary substrate for DHT production in peripheral tissues. Thus, it is one of the primary drivers of penis development Human case studies support the essentiality as low circulating testosterone levels have been associated with hypospadias (as listed in Table 4 in KER-2828). | In human case studies, testosterone levels were only measured postnatally and not in fetal life. As hypospadias is a congenital malformation, it cannot be “reversed” by testosterone treatment.
KE-1614 Decrease, AR activation (moderate) | Biological plausibility provides strong support for the essentiality of this event, as AR activation is critical for normal penis development. Conditional or full knockout of Ar in mice results in partly or full sex-reversal of males, including a female-like urethral opening (Willingham et al., 2006; Yucel et al., 2004; Zheng et al., 2015). Human subjects with AR mutations may also have associated hypospadias (as presented in Table 4 in KER-2828). |
KE-286 Altered, transcription of genes by AR (moderate) | Biological plausibility provides support for the essentiality of this event. AR is a nuclear receptor and transcription factor regulating transcription of genes, and androgens, acting through AR, are essential for normal male penis development. Genomic AR signaling is necessary and possibly sufficient to drive penis differentiation (Cunha et al., 2021) Known AR-responsive genes active in normal penis development have been thoroughly reviewed (Amato et al., 2022). | There are currently no AR-responsive genes proved to be causally involved in hypospadias, and it is known that the AR can also signal through non-genomic actions, though these alone are not sufficient for penis differentiation –and genomic AR signaling is necessary for penis development (Cunha et al., 2021; Leung & Sadar, 2017).
Event | Direct evidence | Indirect evidence | Contradictory evidence | Overall essentiality assessment
KE-2298 | | ** | * | Moderate
KE-1690 | | *** | * | Moderate
KE-1614 | ** | | | Moderate
KE-286 | ** | * | | Moderate

Weight of evidence:
The confidence in each of the KERs comprising the AOP is judged as high, with both high biological plausibility and high confidence in the empirical evidence. The mechanistic link between KE-286 (‘altered, transcription of genes by AR’) and AO-2082 (‘hypospadias’) is not established, but given the high confidence in the KERs including the non-adjacent KER-2828 linking to the AO, the overall confidence in the AOP is judged as high.
KER | Biological Plausibility | Empirical Evidence | Rationale
KER-3448 Decrease, intratesticular testosterone levels leads to decrease, circulating testosterone levels | High | High (canonical) | It is well established that testes are the primary testosterone-producing organs in male mammals. In vivo studies have shown that exposure to substances that lower intratesticular testosterone also lower circulating testosterone levels (Svingen et al., 2025).
KER-2131 Decrease, circulating testosterone levels leads to decrease, AR activation | High | High (canonical) | It is well established that testosterone activates the AR. Direct evidence for this KER is not possible since KE-1614 can currently not be measured and is considered an in vivo effect. Indirect evidence using proxy read-outs of AR activation, either in vitro or in vivo strongly supports the relationship (Draskau et al., 2024).
KER-2124 Decrease, AR activation leads to altered, transcription of genes by AR | High | High (canonical) | It is well established that the AR regulates gene transcription. In vivo animal studies and human genomic profiling show tissue-specific changes to gene expression upon disruption of AR (Draskau et al., 2024).
KER-3488 Decrease, intratesticular testosterone leads to hypospadias | High | Moderate | It is well established that testicular testosterone is one of the primary drivers of penis development. In vivo animal studies support that reductions in fetal testicular testosterone can cause hypospadias in male offspring. One study supports dose concordance, where diisocytol caused reduced ex vivo testosterone production in rats at a dose of 0.1 g/kg bw/day, while hypospadias was observed in male offspring at 1 g/kg bw/day (Saillenfait et al., 2013).
KER-3350 Decrease, circulating testosterone levels leads to hypospadias | High | Low | Normal masculinization of the genital tubercle requires sufficient circulating testosterone, which must reach the tissue and be locally converted to DHT in order to activate AR‑dependent developmental pathways. In vivo evidence for this KER is sparse, but human case studies of subjects with low testosterone levels (postnatally) and associated hypospadias support the KER.
KER-2828 Decrease, AR activation leads to hypospadias | High | High | It is well established that AR drives penis differentiation. Numerous in vivo toxicity studies and human case studies indirectly show that decreased AR activation leads to hypospadias, with few inconsistencies. The empirical evidence moderately supports temporal concordance for the KER. It should be recognized that the upstream KE-1614 cannot currently be measured directly (in vivo). Instead, empirical evidence was therefore collected for substances known to affect upstream events. This limitation is not considered to lower the strength of the evidence in this case.

Known modulating factors:
Modulating factor (MF) | Influence or Outcome | KER(s) involved
Genotype | Extended CAG repeat length in AR is associated with reduced AR activity (Chamberlain et al., 1994; Tut et al., 1997). This MF could initiate the AOP at lower stressor doses. | KER-2131, KER-2124, KER-2828
Androgen deficiency syndrome | Low circulating testosterone levels due to hypogonadism (Bhasin et al., 2010). This MF lowers general testicular testosterone production and thus initiates the AOP at lower stressor doses. | KER-2131
Adrenal species difference | Adrenal glands can supply weak androgen precursors, contributing to circulating androgen levels, although not substituting for testicular testosterone in masculinization processes. The magnitude and mechanism of adrenal androgen synthesis is also species dependent (Olson & Ristau, 2025; Pihlajoki et al., 2015). | KER-3448

Quantitative considerations:
The quantitative understanding of this AOP is judged as low.
A model for phthalate-induced malformations has been developed which aims to predict the frequency of hypospadias related to a phthalate’s reduction in ex vivo testosterone production. The model predicted that a 60% reduction in testosterone levels would induce hypospadias, although the predictivity of this model was not good when tested for one phthalate (Earl Gray et al., 2024).

References:
Amato, C. M., Yao, H. H.-C., & Zhao, F. (2022). One Tool for Many Jobs: Divergent and Conserved Actions of Androgen Signaling in Male Internal Reproductive Tract and External Genitalia. Frontiers in Endocrinology, 13, 910964. https://doi.org/10.3389/fendo.2022.910964
Baskin, L., & Ebbers, M. (2006). Hypospadias: Anatomy, etiology, and technique. Journal of Pediatric Surgery, 41(3), 463–472. https://doi.org/10.1016/j.jpedsurg.2005.11.059
Bhasin, S., Cunningham, G. R., Hayes, F. J., Matsumoto, A. M., Snyder, P. J., Swerdloff, R. S., & Montori, V. M. (2010). Testosterone Therapy in Men with Androgen Deficiency Syndromes: An Endocrine Society Clinical Practice Guideline. The Journal of Clinical Endocrinology & Metabolism, 95(6), 2536–2559. https://doi.org/10.1210/jc.2009-2354
Chamberlain, N. L., Driver, E. D., & Miesfeld, R. L. (1994). The length and location of CAG trinucleotide repeats in the androgen receptor N-terminal domain affect transactivation function. Nucleic Acids Research, 22(15), 3181–3186. https://doi.org/10.1093/nar/22.15.3181
Coviello, A. D., Bremner, W. J., Matsumoto, A. M., Herbst, K. L., Amory, J. K., Anawalt, B. D., Yan, X., Brown, T. R., Wright, W. W., Zirkin, B. R., & Jarow, J. P. (2004). Intratesticular Testosterone Concentrations Comparable With Serum Levels Are Not Sufficient to Maintain Normal Sperm Production in Men Receiving a Hormonal Contraceptive Regimen. Journal of Andrology, 25(6), 931–938. https://doi.org/10.1002/j.1939-4640.2004.tb03164.x
Cunha, G. R., Cao, M., Derpinghaus, A., Baskin, L. S., Cooke, P., & Walker, W. (2021). Cornification and classical versus nonclassical androgen receptor signaling in mouse penile/preputial development. Differentiation, 121, 1–12. https://doi.org/10.1016/j.diff.2021.08.002
Davey, R. A., & Grossmann, M. (2016). Androgen Receptor Structure, Function and Biology: From Bench to Bedside. The Clinical Biochemist. Reviews, 37(1), 3–15.
Draskau, M., Rosenmai, A., Bouftas, N., Johansson, H., Panagiotou, E., Holmer, M., Elmelund, E., Zilliacus, J., Beronius, A., Damdimopoulou, P., van Duursen, M., & Svingen, T. (2024). Aop Report: An Upstream Network for Reduced Androgen Signalling Leading to Altered Gene Expression of Ar Responsive Genes in Target Tissues. Environ Toxicol Chem, (In Press).
Earl Gray, L. J., Lambright, C. S., Evans, N., Ford, J., & Conley, J. M. (2024). Using targeted fetal rat testis genomic and endocrine alterations to predict the effects of a phthalate mixture on the male reproductive tract. Current Research in Toxicology, 7, 100180–100180. (MEDLINE:39007079). https://doi.org/10.1016/j.crtox.2024.100180
Holmer, M. L., Zilliacus, J., Draskau, M. K., Hlisníková, H., Beronius, A., & Svingen, T. (2024). Methodology for developing data-rich Key Event Relationships for Adverse Outcome Pathways exemplified by linking decreased androgen receptor activity with decreased anogenital distance. Reproductive Toxicology, 128, 108662. https://doi.org/10.1016/j.reprotox.2024.108662
Leunbach, T. L., Berglund, A., Ernst, A., Hvistendahl, G. M., Rawashdeh, Y. F., & Gravholt, C. H. (2025). Prevalence, Incidence, and Age at Diagnosis of Boys With Hypospadias: A Nationwide Population-Based Epidemiological Study. Journal of Urology, 213(3), 350–360. https://doi.org/10.1097/JU.0000000000004319
Leung, J. K., & Sadar, M. D. (2017). Non-Genomic Actions of the Androgen Receptor in Prostate Cancer. Frontiers in Endocrinology, 8. https://doi.org/10.3389/fendo.2017.00002
Mattiske, D. M., & Pask, A. J. (2021). Endocrine disrupting chemicals in the pathogenesis of hypospadias; developmental and toxicological perspectives. Current Research in Toxicology, 2, 179–191. https://doi.org/10.1016/j.crtox.2021.03.004
McLachlan, R. I., O’Donnell, L., Stanton, P. G., Balourdos, G., Frydenberg, M., de Kretser, D. M., & Robertson, D. M. (2002). Effects of Testosterone Plus Medroxyprogesterone Acetate on Semen Quality, Reproductive Hormones, and Germ Cell Populations in Normal Young Men. The Journal of Clinical Endocrinology & Metabolism, 87(2), 546–556. https://doi.org/10.1210/jcem.87.2.8231
OECD. (2001). Test No. 416: Two-Generation Reproduction Toxicity [OECD Guidelines for the Testing of Chemicals, Section 4]. OECD Publishing. https://doi.org/10.1787/9789264070868-en
OECD. (2016a). Test No. 421: Reproduction/Developmental Toxicity Screening Test. OECD. https://doi.org/10.1787/9789264264380-en
OECD. (2016b). Test No. 422: Combined Repeated Dose Toxicity Study with the Reproduction/Developmental Toxicity Screening Test. OECD. https://doi.org/10.1787/9789264264403-en
OECD. (2018a). Test No. 414: Prenatal Developmental Toxicity Study. OECD. https://doi.org/10.1787/9789264070820-en
OECD. (2018b). Test No. 443: Extended One-Generation Reproductive Toxicity Study. OECD. https://doi.org/10.1787/9789264185371-en
Olson, P., & Ristau, B. T. (2025). Review of Adrenal Androgen Synthesis, Hypersecretion, and Blockade. Urologic Clinics of North America, 52(2), 217–227. https://doi.org/10.1016/j.ucl.2025.01.004
Paulozzi, L. J. (1999). International trends in rates of hypospadias and cryptorchidism.
Pihlajoki, M., Dörner, J., Cochran, R. S., Heikinheimo, M., & Wilson, D. B. (2015). Adrenocortical Zonation, Renewal, and Remodeling. Frontiers in Endocrinology, 6. https://doi.org/10.3389/fendo.2015.00027
Saillenfait, A., Sabaté, J., Robert, A., Cossec, B., Roudot, A., Denis, F., & Burgart, M. (2013). Adverse effects of diisooctyl phthalate on the male rat reproductive development following prenatal exposure. Reproductive Toxicology (Elmsford, N.Y.), 42, 192–202. (rayyan-427636524). https://doi.org/10.1016/j.reprotox.2013.09.004
Sinclair, A., Cao, M., Pask, A., Baskin, L., & Cunha, G. (2017). Flutamide-induced hypospadias in rats: A critical assessment. Differentiation; Research in Biological Diversity, 94, 37–57. (rayyan-427634666). https://doi.org/10.1016/j.diff.2016.12.001
Skakkebaek, N. E., Rajpert-De Meyts, E., Louis, G. M. B., Toppari, J., Andersson, A.-M., Eisenberg, M. L., Jensen, T. K., Jorgensen, N., Swan, S. H., Sapra, K. J., Ziebe, S., Priskorn, L., & Juul, A. (2016). Male Reproductive Disorders And Fertility Trends: Influences Of Environement And Genetic susceptibility. PHYSIOLOGICAL REVIEWS, 96(1), 55–97. (WOS:000370383200003). https://doi.org/10.1152/physrev.00017.2015
Svingen, T., Elmelund, E., Holmer, M. L., Bindel, A. O., Holbech, H., & Draskau, M. K. (2025). AOP report: Adverse Outcome Pathway Network for Developmental Androgen Signalling-Inhibition Leading to Short Anogenital Distance in Male Offspring. Environmental Toxicology and Chemistry, vgaf221. https://doi.org/10.1093/etojnl/vgaf221
Svingen, T., Villeneuve, D. L., Knapen, D., Panagiotou, E. M., Draskau, M. K., Damdimopoulou, P., & O’Brien, J. M. (2021). A Pragmatic Approach to Adverse Outcome Pathway Development and Evaluation. Toxicological Sciences, 184(2), 183–190. https://doi.org/10.1093/toxsci/kfab113
Turner, T. T., Jones, C. E., Howards, S. S., Ewing, L. L., Zegeye, B., & Gunsalus, G. L. (1984). On the androgen microenvironment of maturing spermatozoa. Endocrinology, 115(5), 1925–1932. https://doi.org/10.1210/endo-115-5-1925
Tut, T. G., Ghadessy, F. J., Trifiro, M. A., Pinsky, L., & Yong, E. L. (1997). Long Polyglutamine Tracts in the Androgen Receptor Are Associated with Reduced Trans -Activation, Impaired Sperm Production, and Male Infertility 1. The Journal of Clinical Endocrinology & Metabolism, 82(11), 3777–3782. https://doi.org/10.1210/jcem.82.11.4385
Welsh, M., Saunders, P. T. K., Fisken, M., Scott, H. M., Hutchison, G. R., Smith, L. B., & Sharpe, R. M. (2008). Identification in rats of a programming window for reproductive tract masculinization, disruption of which leads to hypospadias and cryptorchidism. Journal of Clinical Investigation, 118(4), 1479–1490. https://doi.org/10.1172/JCI34241
Willingham, E., Agras, K., Souza, A. J. de, Konijeti, R., Yucel, S., Rickie, W., Cunha, G., & Baskin, L. (2006). Steroid receptors and mammalian penile development: An unexpected role for progesterone receptor? The Journal of Urology, 176(2), 728–733. (rayyan-427634662). https://doi.org/10.1016/j.juro.2006.03.078
Yucel, S., Liu, W., Cordero, D., Donjacour, A., Cunha, G., & Baskin, L. (2004). Anatomical studies of the fibroblast growth factor-10 mutant, Sonic Hedge Hog mutant and androgen receptor mutant mouse genital tubercle. Advances in Experimental Medicine and Biology, 545, 123–148. (rayyan-427634903). https://doi.org/10.1007/978-1-4419-8995-6_8
Zheng, Z., Armfield, B., & Cohn, M. (2015). Timing of androgen receptor disruption and estrogen exposure underlies a spectrum of congenital penile anomalies. Proceedings of the National Academy of Sciences of the United States of America, 112(52), E7194-203. (rayyan-427635801). https://doi.org/10.1073/pnas.1515981112